# C1b-C2a:C6a-*:C1b-C2b; C1b-C2a:C6a-*:C1b-C2b; C1b-C2b:*-*:C1b+C8y-C2a+C8y; C1b-C2b:*-*:C1b+C8y-C2a+C8y
KEGG reaction class RC00884 (atom-type changes at the reaction centre, the different atoms and the matched atoms)

[Substrate-product pairs]
* Heme / Fe-coproporphyrin III
* Protoporphyrinogen IX / Coproporphyrinogen III

[Reactions]
* Coproporphyrinogen III + Oxygen <=> Protoporphyrinogen IX + 2 CO2 + 2 H2O (R03220)
* Coproporphyrinogen III + 2 S-Adenosyl-L-methionine <=> Protoporphyrinogen IX + 2 CO2 + 2 L-Methionine + 2 5'-Deoxyadenosine (R06895)
* Fe-coproporphyrin III + 2 Hydrogen peroxide <=> Heme + 2 CO2 + 4 H2O (R11522)
* Fe-coproporphyrin III + 2 S-Adenosyl-L-methionine <=> Heme + 2 CO2 + 2 5'-Deoxyadenosine + 2 L-Methionine (R12002)

[Pathways]
* Porphyrin metabolism (rn00860)
* Metabolic pathways (rn01100)
* Biosynthesis of secondary metabolites (rn01110)
* Biosynthesis of cofactors (rn01240)

[Orthologs]
* coproporphyrinogen III oxidase [EC:1.3.3.3] (K00228)
* hydrogen peroxide-dependent heme synthase [EC:1.3.98.5] (K00435)
* oxygen-independent coproporphyrinogen III oxidase [EC:1.3.98.3] (K02495)
* AdoMet-dependent heme synthase [EC:1.3.98.6] (K22227)
* hydrogen peroxide-dependent heme synthase [EC:1.3.98.5] (K25033)
